Pathway figure: GCR1 Positively Regulates UV-B- and Ethylene-Induced Stomatal Closure via Activating GPA1-Dependent ROS and NO Production
Paper: GCR1 Positively Regulates UV-B- and Ethylene-Induced Stomatal Closure via Activating GPA1-Dependent ROS and NO Production. Xue Li, et al. Int J Mol Sci. 2022 May;23(10):5512. PMC9141438, F8
Candidate Homo sapiens genes, from OCR of the figure and alias matching: RGS1

Caption: Modules showing the possible signaling pathways for UV-B- and ethylene-induced stomata closing. UV-B signaling in guard cells is initiated by the UV-B-specific signaling pathway UVR8-COP1-HY5 via induction of ethylene production. Ethylene is perceived by its receptor, ETR1, to inactivate the CTR1 kinase, releasing GCR1-dependent GPA1 activation. Then activated, GPA1 induces ROS and NO generation in guard cells and subsequent stomata closing. UV-B and ethylene maybe also activate GPA1 by inducing receptor-like kinases (RLKs)-phosphorylated GPA1 or by inhibiting RGS1-dependent deactivation of GPA1. Arrows and bars indicate induction and inhibition, respectively. The dashed line indicates a hypothetical cell response.
